Spermidine biosynthesis in Hamiltonella defensa subsp. Acyrthosiphon pisum (strain 5AT)

Class: Amine and polyamine biosynthesis

Sub-pathway: spermidine from putrescine
Step 1 of 1: Polyamine aminopropyltransferase, gene speE (HDEF_0512), UniProt C4K3X3, EC 2.5.1.16
  S-adenosyl 3-(methylsulfanyl)propylamine + putrescine = S-methyl-5'-thioadenosine + spermidine + H(+) [RHEA:12721]
  Location: Cytoplasm
  Evidence for the pathway: by sequence model
